FLT4: pathway-derived functional interactions
Reactome functional interaction network. Organism: Homo sapiens.

FLT4 acts on [activation, same complex, shared input] PIK3CA.
FLT4 acts on [activation, same reaction] GRB2, SHC1, SOS1.
FLT4 acts on [activation] BCAR1, JAK2, MAP2K4, PIK3R1.
FLT4 is acted on by [catalysis] FYN.
FLT4 is functionally linked, without direction, to [same complex, shared input] COL1A1, COL1A2, CRK, FN1, ITGA1, ITGA2, ITGA4, ITGA5, ITGB1, KDR, NRP2, PIK3CB, PIK3CD, PIK3R2, VEGF, VEGFA, VEGFC, VEGFD.
FLT4 is functionally linked, without direction, to [same complex] CDH5, CTNNB1, PECAM1.